Organism: Homo sapiens
Source: UniProt keyword, keyword

Members (5701):
NUP35, NUP37, NUP42, NUP43, NUP50, NUP54, NUP58, NUP62, NUP85, NUP88, NUP93, NUP98, NUPR1, NUPR2, NUSAP1, NUTF2, NUTM1, NVL, NXF1, NXF2B, NXF3, NXF5, NXN, NXT1, NXT2, OARD1, OAS1, OAS3, OASL, OAZ2, OAZ3, OBSCN, ODAM, OFD1, OGA, OGDH, OGFOD1, OGFR, OGG1, OGT, OIP5, OIT3, OLA1, OLFM2, OLIG1, OLIG2, OLIG3, ONECUT1, ONECUT2, ONECUT3
OOEP, ORC1, ORC2, ORC3, ORC4, ORC5, ORC6, OSBPL3, OSBPL6, OSBPL8, OSGEP, OSR1, OSR2, OTP, OTUD3, OTUD4, OTUD5, OTUD7A, OTUD7B, OTULINL, OTX1, OTX2, OVOL1, OVOL2, OVOL3, P2RX6, PA2G4, PABIR1, PABPC1, PABPN1, PADI4, PADI6, PAF1, PAFAH1B1, PAGE4, PAGR1, PAK1, PAK1IP1, PAK2, PAK5, PAK6, PALB2, PAN2, PAN3, PANK1, PANK2, PANO1, PAPOLA, PAPOLB, PAPOLG
PARG, PARK7, PARL, PARN, PARP1, PARP10, PARP11, PARP12, PARP14, PARP15, PARP2, PARP3, PARP4, PARP9, PARPBP, PASD1, PASK, PATL1, PATL2, PATZ1, PAWR, PAX1, PAX2, PAX3, PAX4, PAX5, PAX6, PAX7, PAX8, PAX9, PAXBP1, PAXIP1, PAXX, PBOV1, PBRM1, PBX1, PBX2, PBX3, PBX4, PBXIP1, PCBD1, PCBP1, PCBP2, PCF11, PCGF1, PCGF2, PCGF3, PCGF5, PCGF6, PCID2
PCIF1, PCLAF, PCNA, PCNP, PCYT1A, PDC, PDCD11, PDCD2, PDCD4, PDCD6, PDCD7, PDGFC, PDIK1L, PDLIM2, PDLIM4, PDPK1, PDS5A, PDS5B, PDX1, PDZD2, PDZD7, PEG10, PEG3, PELP1, PER1, PER2, PER3, PERM1, PES1, PFDN2, PFDN4, PFDN5, PFN3, PGBD3, PGBD5, PGR, PGRMC2, PHACTR1, PHACTR3, PHAX, PHB1, PHB2, PHC1, PHC2, PHC3, PHF1, PHF10, PHF11, PHF12, PHF13
PHF14, PHF19, PHF2, PHF20, PHF20L1, PHF21A, PHF23, PHF5A, PHF6, PHF7, PHF8, PHIP, PHLDA1, PHLPP1, PHLPP2, PHOX2A, PHOX2B, PIAS1, PIAS2, PIAS3, PIAS4, PIBF1, PICALM, PIDD1, PIF1, PIH1D1, PIK3C2A, PIK3C2B, PIK3CB, PIK3R5, PIM1, PIMREG, PIN1, PIN4, PINX1, PIP4K2A, PIP4K2B, PIP5K1A, PIP5K1C, PIR, PITPNA, PITX1, PITX2, PITX3, PIWIL4, PKDREJ, PKHD1, PKM, PKN1, PKN2
PKN3, PKNOX1, PKNOX2, PKP1, PKP2, PKP3, PLA2G4A, PLAA, PLAAT1, PLAAT3, PLAG1, PLAGL1, PLAGL2, PLCB1, PLCB3, PLCD4, PLCXD2, PLCZ1, PLD4, PLEKHA1, PLEKHA2, PLEKHF1, PLEKHG4B, PLEKHO1, PLK1, PLK3, PLK4, PLK5, PLPP6, PLPP7, PLRG1, PLSCR1, PLSCR2, PLSCR3, PLSCR4, PLTP, PMF1, PML, PMS1, PMS2, PNCK, PNISR, PNKP, PNMA1, PNMA2, PNMA3, PNMA5, PNN, PNO1, PNRC1
PNRC2, POGK, POGZ, POLA1, POLA2, POLB, POLD1, POLD2, POLD3, POLD4, POLDIP2, POLDIP3, POLE, POLE2, POLE3, POLE4, POLGARF, POLH, POLI, POLK, POLL, POLM, POLN, POLQ, POLR1A, POLR1B, POLR1C, POLR1D, POLR1E, POLR1F, POLR1G, POLR1H, POLR2A, POLR2B, POLR2C, POLR2D, POLR2E, POLR2F, POLR2G, POLR2H, POLR2I, POLR2J, POLR2J2, POLR2J3, POLR2K, POLR2L, POLR2M, POLR3A, POLR3B, POLR3C
POLR3D, POLR3E, POLR3F, POLR3G, POLR3GL, POLR3H, POLR3K, POM121, POM121B, POM121C, POMP, POP1, POP4, POP5, POP7, POT1, POU1F1, POU2AF1, POU2AF2, POU2AF3, POU2F1, POU2F2, POU2F3, POU3F1, POU3F2, POU3F3, POU3F4, POU4F1, POU4F2, POU4F3, POU5F1, POU5F1B, POU5F2, POU6F1, POU6F2, PPAN, PPARA, PPARD, PPARG, PPARGC1A, PPARGC1B, PPHLN1, PPIA, PPID, PPIE, PPIG, PPIH, PPIL1, PPIL2, PPIL4
PPM1A, PPM1D, PPM1E, PPM1H, PPM1M, PPP1CA, PPP1CB, PPP1CC, PPP1R10, PPP1R13B, PPP1R13L, PPP1R16B, PPP1R26, PPP1R7, PPP1R8, PPP1R9B, PPP2CA, PPP2CB, PPP2R1A, PPP2R3B, PPP2R3C, PPP2R5A, PPP2R5C, PPP2R5D, PPP4C, PPP4R2, PPP4R3A, PPP4R3B, PPP5C, PPP6R3, PPRC1, PPWD1, PQBP1, PRAC1, PRAC2, PRAG1, PRAME, PRC1, PRCC, PRDM1, PRDM10, PRDM11, PRDM12, PRDM13, PRDM14, PRDM15, PRDM16, PRDM2, PRDM4, PRDM5
PRDM6, PRDM7, PRDM8, PRDM9, PREB, PREPL, PRICKLE1, PRICKLE2, PRIMPOL, PRKAA1, PRKAA2, PRKACA, PRKACB, PRKCA, PRKCB, PRKCD, PRKCE, PRKCI, PRKD2, PRKDC, PRKN, PRKRIP1, PRKX, PRM1, PRM2, PRM3, PRMT1, PRMT2, PRMT3, PRMT5, PRMT6, PRMT7, PROP1, PROX1, PROX2, PRP4K, PRPF18, PRPF19, PRPF3, PRPF31, PRPF38A, PRPF38B, PRPF39, PRPF4, PRPF40A, PRPF40B, PRPF6, PRPF8, PRR11, PRR12
PRR13, PRR14, PRR19, PRR7, PRRC2A, PRRX1, PRRX2, PRUNE1, PRX, PSIP1, PSKH1, PSMA1, PSMA2, PSMA3, PSMA4, PSMA5, PSMA6, PSMA7, PSMA8, PSMB1, PSMB10, PSMB11, PSMB2, PSMB3, PSMB4, PSMB5, PSMB6, PSMB7, PSMB8, PSMB9, PSMC1, PSMC3, PSMC3IP, PSMC4, PSMC5, PSMC6, PSMD10, PSMD11, PSME3, PSME3IP1, PSME4, PSMG2, PSPC1, PTBP1, PTBP2, PTEN, PTF1A, PTGDS, PTGS2, PTHLH
PTK2, PTK2B, PTK6, PTMA, PTOV1, PTP4A1, PTPA, PTPN11, PTPN13, PTPN14, PTPN18, PTPN2, PTPN20, PTPN23, PTPN6, PTPRN, PTTG1, PTTG1IP, PTTG2, PTTG3P, PUF60, PUM3, PURA, PURB, PURG, PUS1, PUS10, PUS3, PUS7, PWP1, PWP2, PWWP2A, PWWP3A, PYCARD, PYDC2, PYGO1, PYGO2, PYHIN1, PYM1, PYROXD1, QKI, QRICH1, QRICH2, QSOX2, R3HDM2, R3HDM4, RAB28, RAB34, RAB3IP, RAB6C
RABL6, RAC1, RACGAP1, RACK1, RAD1, RAD17, RAD18, RAD21, RAD21L1, RAD23A, RAD23B, RAD50, RAD51, RAD51AP1, RAD51B, RAD51C, RAD51D, RAD52, RAD54B, RAD54L, RAD54L2, RAD9A, RAE1, RAF1, RAG1, RAG2, RAI1, RAI14, RALBP1, RALGAPA1, RALGDS, RALY, RAMAC, RAMACL, RAN, RANBP10, RANBP17, RANBP2, RANBP3, RANBP3L, RANBP6, RANBP9, RANGAP1, RANGRF, RAP1GDS1, RAPGEF5, RARA, RARB, RARG, RASD1
RASL10A, RASL11A, RASSF1, RASSF2, RAVER1, RAVER2, RAX, RAX2, RB1, RB1CC1, RBAK, RBBP4, RBBP5, RBBP6, RBBP7, RBBP8, RBFOX1, RBFOX2, RBFOX3, RBIS, RBKS, RBL1, RBL2, RBM10, RBM11, RBM12, RBM14, RBM15, RBM15B, RBM17, RBM19, RBM20, RBM22, RBM23, RBM24, RBM25, RBM27, RBM28, RBM3, RBM33, RBM34, RBM38, RBM39, RBM4, RBM42, RBM45, RBM47, RBM4B, RBM5, RBM6
RBM7, RBM8A, RBMS1, RBMS2, RBMX, RBMX2, RBMXL1, RBMXL2, RBMY1A1, RBMY1B, RBMY1C, RBMY1D, RBMY1E, RBMY1F, RBPJ, RBPJL, RBPMS, RBPMS2, RBX1, RCBTB1, RCC1, RCC2, RCHY1, RCL1, RCOR1, RCOR2, RCOR3, RD3, RDM1, REC8, RECQL, RECQL4, RECQL5, REL, RELA, RELB, REPIN1, RERE, RESF1, REST, REV1, REV3L, REXO1, REXO1L1P, REXO2, REXO4, RFC1, RFC2, RFC3, RFC4
RFC5, RFPL1, RFPL3, RFPL4A, RFWD3, RFX1, RFX2, RFX3, RFX4, RFX5, RFX6, RFX7, RFX8, RFXANK, RFXAP, RGCC, RGS10, RGS12, RGS14, RGS17, RGS2, RGS20, RGS22, RGS3, RGS6, RGS7BP, RGS8, RHNO1, RHOA, RHOB, RHOXF1, RHOXF2, RHOXF2B, RIDA, RIF1, RING1, RIOX1, RIOX2, RIPK3, RIPPLY1, RIPPLY2, RIPPLY3, RIT2, RITA1, RLF, RLIM, RMDN3, RMI1, RMI2, RMND5A
RNASEH2A, RNASEH2B, RNASEH2C, RNF10, RNF11, RNF111, RNF112, RNF113A, RNF114, RNF115, RNF126, RNF13, RNF14, RNF146, RNF151, RNF168, RNF169, RNF17, RNF180, RNF187, RNF2, RNF20, RNF212, RNF220, RNF34, RNF38, RNF4, RNF40, RNF43, RNF6, RNF7, RNF8, RNGTT, RNH1, RNMT, RNPC3, RNPS1, ROCK2, ROGDI, RORA, RORB, RORC, RP9, RPA1, RPA2, RPA3, RPA4, RPAIN, RPAP1, RPAP2
RPF1, RPF2, RPL11, RPL23A, RPL3, RPL5, RPLP0, RPP14, RPP21, RPP25, RPP25L, RPP30, RPP38, RPP40, RPRD1A, RPRD1B, RPS10, RPS11, RPS12, RPS13, RPS14, RPS15A, RPS16, RPS17, RPS19, RPS19BP1, RPS2, RPS23, RPS24, RPS27, RPS27A, RPS28, RPS3, RPS3A, RPS4X, RPS5, RPS6, RPS6KA1, RPS6KA2, RPS6KA3, RPS6KA4, RPS6KA5, RPS6KA6, RPS6KB1, RPS6KB2, RPS7, RPS8, RPS9, RPSA, RPSA2
RPUSD4, RRAGA, RRAGC, RRAGD, RREB1, RRM2, RRM2B, RRN3, RRP1, RRP12, RRP1B, RRP36, RRP7A, RRP8, RRP9, RRS1, RSBN1, RSBN1L, RSC1A1, RSF1, RSL1D1, RSL24D1, RSPO1, RSRC1, RSRP1, RTCA, RTCB, RTEL1, RTF1, RTL3, RTRAF, RUFY2, RUNX1, RUNX1T1, RUNX2, RUNX3, RUSC1, RUVBL1, RUVBL2, RWDD3, RXRA, RXRB, RXRG, RYBP, RYK, S100A11, S100A16, S100A4, S100A6, S100B
S100P, S100PBP, SAAL1, SAE1, SAFB, SAFB2, SAGE1, SALL1, SALL2, SALL3, SALL4, SAMD1, SAMD11, SAMD4B, SAMD7, SAMHD1, SAMSN1, SAP130, SAP18, SAP25, SAP30, SAP30BP, SAP30L, SAPCD2, SARNP, SARS1, SART1, SART3, SATB1, SATB2, SAV1, SBDS, SBNO1, SCAF1, SCAF11, SCAF4, SCAF8, SCAI, SCAND1, SCAND2P, SCAND3, SCAPER, SCMH1, SCML1, SCML2, SCML4, SCNM1, SCRT1, SCRT2, SCX
SCYL1, SDAD1, SDCBP, SDCBP2, SDE2, SEBOX, SEC13, SEC14L2, SECISBP2, SEH1L, SEL1L2, SELENBP1, SEM1, SENP1, SENP2, SENP3, SENP5, SENP6, SEPHS1, SEPTIN12, SEPTIN4, SERBP1, SERF1A, SERGEF, SERPINB10, SERTAD2, SERTAD3, SESN1, SET, SETBP1, SETD1A, SETD1B, SETD2, SETD3, SETD4, SETD5, SETD6, SETD7, SETDB1, SETDB2, SETMAR, SETSIP, SETX, SF1, SF3A1, SF3A2, SF3A3, SF3B1, SF3B2, SF3B3
SF3B4, SF3B5, SF3B6, SFMBT1, SFMBT2, SFN, SFPQ, SFR1, SFSWAP, SGF29, SGK1, SGK2, SGO1, SGO2, SGTA, SH2B1, SH3BGRL2, SH3BGRL3, SH3BP1, SH3BP4, SH3D19, SH3RF2, SHFL, SHISA5, SHLD2, SHMT2, SHOC2, SHOX, SHOX2, SHQ1, SIAH1, SIAH2, SIGMAR1, SIK1, SIM1, SIM2, SIMC1, SIN3A, SIN3B, SINHCAF, SIPA1, SIRT1, SIRT2, SIRT5, SIRT6, SIRT7, SIVA1, SIX1, SIX2, SIX3
SIX4, SIX5, SIX6, SKAP1, SKI, SKIC2, SKIC3, SKIC8, SKOR1, SKOR2, SKP2, SLBP, SLC22A3, SLC2A4RG, SLC30A1, SLC30A9, SLC39A11, SLC39A9, SLC4A1AP, SLC52A3, SLC7A6OS, SLF1, SLF2, SLFN11, SLFN12, SLFN14, SLIRP, SLTM, SLU7, SLX1B, SLX4, SLX9, SMAD1, SMAD2, SMAD3, SMAD4, SMAD5, SMAD6, SMAD7, SMAD9, SMARCA1, SMARCA2, SMARCA4, SMARCA5, SMARCAD1, SMARCAL1, SMARCB1, SMARCC1, SMARCC2, SMARCD1
SMARCD2, SMARCD3, SMARCE1, SMC1A, SMC1B, SMC2, SMC3, SMC4, SMC5, SMC6, SMCR8, SMG1, SMG5, SMG6, SMG7, SMIM45, SMN1, SMNDC1, SMOX, SMPD4, SMTNL1, SMU1, SMUG1, SMURF2, SMYD1, SMYD2, SMYD3, SMYD4, SNAI1, SNAI2, SNAI3, SNAPC1, SNAPC2, SNAPC3, SNAPC4, SNAPC5, SNCA, SND1, SNF8, SNIP1, SNRK, SNRNP200, SNRNP25, SNRNP27, SNRNP35, SNRNP40, SNRNP48, SNRNP70, SNRPA, SNRPA1
SNRPB, SNRPB2, SNRPC, SNRPD1, SNRPD2, SNRPD3, SNRPE, SNRPF, SNRPG, SNRPGP15, SNRPN, SNTG1, SNU13, SNUPN, SNURF, SNW1, SNX20, SNX6, SOCS1, SOCS7, SOD1, SOHLH1, SOHLH2, SON, SORBS1, SORBS3, SORT1, SOX1, SOX10, SOX11, SOX12, SOX13, SOX14, SOX15, SOX17, SOX18, SOX2, SOX21, SOX3, SOX30, SOX4, SOX5, SOX6, SOX7, SOX8, SOX9, SP1, SP100, SP110, SP140
SP2, SP3, SP4, SP5, SP6, SP7, SP8, SP9, SPACA9, SPAG4, SPAG7, SPAG8, SPANXA1, SPANXB1, SPANXC, SPANXD, SPAST, SPATA2, SPATA24, SPATA33, SPATA4, SPATA46, SPATS2L, SPC24, SPC25, SPDEF, SPDL1, SPDYA, SPECC1, SPEG, SPEN, SPG11, SPHK1, SPHK2, SPI1, SPIB, SPIC, SPIDR, SPIN1, SPIN2A, SPIN2B, SPIN4, SPINDOC, SPMAP2, SPMIP5, SPMIP6, SPMIP9, SPN, SPO11, SPOCD1
SPOP, SPOPL, SPRED1, SPRTN, SPSB3, SPTY2D1, SPZ1, SQSTM1, SRA1, SRC, SRCAP, SREBF1, SREBF2, SREK1, SRF, SRGAP2, SRP19, SRP54, SRP68, SRPK1, SRPK2, SRPK3, SRRM1, SRRM2, SRRM4, SRRT, SRSF1, SRSF10, SRSF11, SRSF12, SRSF2, SRSF3, SRSF4, SRSF5, SRSF6, SRSF7, SRSF8, SRSF9, SRSP, SRY, SS18, SS18L1, SSB, SSBP2, SSBP3, SSBP4, SSH3, SSNA1, SSRP1, SSU72
SSU72L1, SSU72L2, SSU72L3, SSU72L4, SSU72L5, SSU72L6, SSUH2, SSX2, SSX2IP, ST18, STAG1, STAG2, STAG3, STAG3L1, STAG3L2, STAG3L3, STAMBP, STAP1, STARD9, STAT1, STAT2, STAT3, STAT4, STAT5A, STAT5B, STAT6, STAU2, STEEP1, STH, STIP1, STK11, STK17A, STK17B, STK24, STK3, STK35, STK36, STK38, STK39, STK4, STK40, STN1, STOX1, STPG1, STPG4, STRA8, STRADA, STRADB, STRAP, STUB1
STX1B, STX3, STYX, SUB1, SUDS3, SUFU, SUGP1, SUGP2, SUGT1, SULT2B1, SUMO1, SUMO1P1, SUMO2, SUMO3, SUN1, SUN2, SUN3, SUN5, SUPT16H, SUPT20H, SUPT3H, SUPT4H1, SUPT5H, SUPT6H, SUPT7L, SUPV3L1, SURF6, SUV39H1, SUV39H2, SUZ12, SVEP1, SWAP70, SWI5, SWSAP1, SYCE1, SYCE2, SYCE3, SYCP1, SYCP2, SYCP2L, SYCP3, SYF2, SYMPK, SYNCRIP, SYNE1, SYNE2, SYNE3, SYNE4, SYNPO2, TACC1
TACC2, TADA1, TADA2A, TADA2B, TADA3, TAF1, TAF10, TAF11, TAF12, TAF13, TAF15, TAF1A, TAF1B, TAF1C, TAF1D, TAF1L, TAF2, TAF3, TAF4, TAF4B, TAF5, TAF5L, TAF6, TAF6L, TAF7, TAF7L, TAF8, TAF9, TAF9B, TAFA2, TAL1, TALDO1, TAOK2, TARBP2, TARDBP, TARS3, TASL, TASOR, TATDN1, TATDN2, TATDN3, TAX1BP3, TBC1D1, TBL1X, TBL1XR1, TBL1Y, TBL3, TBP, TBPL1, TBPL2
TBR1, TBRG1, TBX1, TBX10, TBX15, TBX18, TBX19, TBX2, TBX20, TBX21, TBX22, TBX3, TBX4, TBX5, TBX6, TBXT, TC2N, TCEA1, TCEA2, TCEA3, TCEAL1, TCEAL2, TCEAL3, TCEAL4, TCEAL5, TCEAL6, TCEAL7, TCEAL8, TCEAL9, TCEANC2, TCERG1, TCF12, TCF15, TCF19, TCF20, TCF21, TCF23, TCF24, TCF25, TCF3, TCF4, TCF7, TCF7L1, TCF7L2, TCFL5, TCIM, TCL1A, TCOF1, TCP10L, TDG
TDP1, TDP2, TDRD3, TDRD9, TDRP, TEAD1, TEAD2, TEAD3, TEAD4, TEF, TELO2, TEN1, TENM1, TENM2, TENM4, TENT2, TENT4A, TENT4B, TENT5B, TENT5C, TEP1, TERB1, TERB2, TERF1, TERF2, TERF2IP, TERT, TESC, TESK2, TESMIN, TET1, TET2, TET3, TEX10, TEX15, TEX2, TEX264, TEX55, TFAP2A, TFAP2B, TFAP2C, TFAP2D, TFAP2E, TFAP4, TFCP2, TFCP2L1, TFDP1, TFDP2, TFDP3, TFE3
TFEB, TFEC, TFIP11, TFPT, TGFB1I1, TGIF1, TGIF2, TGIF2LX, TGIF2LY, TGM2, TGS1, TH, THAP1, THAP11, THAP4, THAP5, THAP7, THEMIS, THEMIS2, THOC1, THOC2, THOC3, THOC5, THOC6, THOC7, THRA, THRAP3, THRB, THRSP, THUMPD2, THYN1, TIA1, TIAL1, TICRR, TIGAR, TIGD1, TIGD2, TIGD3, TIGD4, TIGD5, TIGD6, TIGD7, TIMELESS, TIMM50, TINF2, TIPARP, TIPIN, TJP2, TJP3, TLE1
TLE2, TLE3, TLE4, TLE5, TLE6, TLK1, TLK2, TLX1, TLX2, TLX3, TMA16, TMC6, TMC8, TMCO5A, TMEM109, TMEM120A, TMEM120B, TMEM147, TMEM168, TMEM170A, TMEM176B, TMEM18, TMEM201, TMEM209, TMEM250, TMEM33, TMEM38A, TMEM43, TMEM53, TMEM8B, TMEM97, TMF1, TMPO, TMUB1, TMX4, TNFAIP1, TNFAIP3, TNFAIP8L2, TNIK, TNIP1, TNIP2, TNK2, TNKS, TNKS1BP1, TNKS2, TNMD, TNNI3K, TNP1, TNP2, TNPO1
TNPO2, TNPO3, TOB1, TOE1, TONSL, TOP1, TOP2A, TOP2B, TOPBP1, TOPORS, TOR1A, TOR1AIP1, TOR1AIP2, TOR1B, TOX, TOX2, TOX3, TOX4, TP53, TP53BP1, TP53BP2, TP53INP1, TP53INP2, TP53RK, TP53TG3E, TP53TG5, TP63, TP73, TPP2, TPPP, TPR, TPRKB, TPRN, TPRX1, TPRX2, TPRXL, TPX2, TRA2A, TRA2B, TRADD, TRAF4, TRAF6, TRAF7, TRAIP, TRAK1, TRAPPC12, TRAPPC2, TRAPPC2B, TRERF1, TREX1
TREX2, TRIB3, TRIM11, TRIM14, TRIM15, TRIM21, TRIM22, TRIM24, TRIM25, TRIM26, TRIM27, TRIM28, TRIM33, TRIM35, TRIM39, TRIM41, TRIM45, TRIM47, TRIM5, TRIM52, TRIM55, TRIM63, TRIM66, TRIM68, TRIM69, TRIM7, TRIM8, TRIOBP, TRIP12, TRIP4, TRIP6, TRMT1, TRMT10A, TRMT112, TRMT1L, TRMT5, TRMT6, TRMT61A, TRNAU1AP, TRNP1, TRNT1, TRPC7, TRPM6, TRPM7, TRPS1, TRRAP, TRUB1, TSC22D1, TSC22D3, TSC22D4
TSEN15, TSEN2, TSEN34, TSEN54, TSG101, TSHZ1, TSHZ2, TSHZ3, TSN, TSNAX, TSPY1, TSPY10, TSPY2, TSPY3, TSPY4, TSPY8, TSPY9, TSPYL1, TSPYL2, TSR1, TSSC4, TSSK6, TTBK2, TTC3, TTC4, TTC5, TTF1, TTF2, TTLL12, TTLL5, TTN, TUB, TUBD1, TUG1, TULP3, TUT1, TUT4, TWIST1, TWIST2, TXK, TXLNG, TXN, TXNDC9, TXNIP, TXNL1, TXNL4A, TXNL4B, TXNRD1, TXNRD3, TYMS
U2AF1, U2AF1L4, U2AF2, U2SURP, UACA, UBA1, UBA2, UBA5, UBA52, UBA7, UBAP2, UBAP2L, UBASH3A, UBASH3B, UBB, UBC, UBD, UBE2B, UBE2E1, UBE2E3, UBE2I, UBE2L3, UBE2N, UBE2O, UBE2Q1, UBE2QL1, UBE2T, UBE2V1, UBE2W, UBE2Z, UBE3A, UBE4B, UBIAD1, UBL4A, UBL5, UBLCP1, UBN1, UBOX5, UBP1, UBQLN1, UBQLN2, UBQLN4, UBR2, UBR4, UBR5, UBTF, UBTFL1, UBTFL6, UBXN2A, UBXN2B
UBXN4, UBXN6, UBXN7, UCHL5, UCKL1, UFD1, UFL1, UFM1, UFSP2, UHMK1, UHRF1, UHRF2, UIMC1, UNC45A, UNC50, UNCX, UNG, UNKL, UPF1, UPF3A, UPF3B, UPRT, URB1, URB2, URGCP, URI1, USB1, USF1, USF2, USF3, USH1G, USP1, USP10, USP11, USP12, USP15, USP16, USP17L1, USP17L10, USP17L11, USP17L12, USP17L13, USP17L15, USP17L17, USP17L18, USP17L19, USP17L2, USP17L20, USP17L21, USP17L22
USP17L23, USP17L24, USP17L3, USP17L4, USP17L5, USP17L6P, USP17L7, USP17L8, USP18, USP2, USP21, USP22, USP25, USP26, USP27X, USP28, USP3, USP36, USP37, USP38, USP39, USP4, USP44, USP45, USP48, USP49, USP5, USP50, USP7, USP8, USPL1, UTF1, UTP11, UTP14A, UTP14C, UTP15, UTP18, UTP20, UTP23, UTP25, UTP3, UTP4, UTP6, UTY, UXT, VAPA, VAX1, VAX2, VBP1, VCP
VCPIP1, VDR, VEGFA, VENTX, VEZF1, VEZT, VGLL1, VGLL2, VGLL3, VGLL4, VHL, VIM, VIRMA, VPS25, VPS36, VPS37A, VPS72, VRK1, VRK2, VRK3, VRTN, VSX1, VSX2, VXN, WAC, WAPL, WAS, WASL, WBP11, WBP2, WBP4, WDFY3, WDHD1, WDR11, WDR12, WDR13, WDR18, WDR20, WDR26, WDR3, WDR33, WDR36, WDR37, WDR4, WDR43, WDR46, WDR48, WDR5, WDR55, WDR62
WDR74, WDR75, WDR77, WDR82, WDR83, WEE1, WEE2, WHR1, WIZ, WNK1, WRAP53, WRN, WRNIP1, WT1, WTAP, WTIP, WWC1, WWOX, WWP1, WWP2, WWTR1, XAB2, XAF1, XBP1, XIAP, XPA, XPC, XPO1, XPO4, XPO5, XPO6, XPO7, XPOT, XRCC1, XRCC2, XRCC3, XRCC4, XRCC5, XRCC6, XRN2, XRRA1, YAE1, YAF2, YAP1, YARS1, YBEY, YBX1, YBX2, YBX3, YEATS2
YEATS4, YJU2, YJU2B, YLPM1, YPEL1, YPEL2, YPEL3, YPEL4, YPEL5, YTHDC1, YTHDF2, YWHAE, YY1, YY1AP1, YY2, ZBED1, ZBED2, ZBED4, ZBED6, ZBP1, ZBTB1, ZBTB10, ZBTB11, ZBTB12, ZBTB14, ZBTB16, ZBTB17, ZBTB18, ZBTB2, ZBTB20, ZBTB21, ZBTB22, ZBTB24, ZBTB25, ZBTB26, ZBTB3, ZBTB32, ZBTB33, ZBTB34, ZBTB37, ZBTB38, ZBTB39, ZBTB4, ZBTB40, ZBTB41, ZBTB42, ZBTB43, ZBTB44, ZBTB45, ZBTB46
ZBTB47, ZBTB48, ZBTB49, ZBTB5, ZBTB6, ZBTB7A, ZBTB7B, ZBTB8A, ZBTB8B, ZBTB9, ZC3H10, ZC3H11A, ZC3H12A, ZC3H12D, ZC3H13, ZC3H14, ZC3H15, ZC3H18, ZC3H3, ZC3H7A, ZC3H7B, ZC3H8, ZC3HAV1, ZC3HC1, ZC4H2, ZCCHC17, ZCCHC4, ZCCHC7, ZCCHC8, ZCCHC9, ZCRB1, ZCWPW1, ZEB1, ZEB2, ZFAND2A, ZFAT, ZFC3H1, ZFHX2, ZFHX3, ZFHX4, ZFP1, ZFP14, ZFP2, ZFP28, ZFP3, ZFP30, ZFP36, ZFP36L1, ZFP36L2, ZFP37
ZFP41, ZFP42, ZFP57, ZFP62, ZFP64, ZFP69, ZFP69B, ZFP82, ZFP90, ZFP91, ZFP92, ZFPM1, ZFPM2, ZFR, ZFX, ZFY, ZGLP1, ZGPAT, ZGRF1, ZHX1, ZHX2, ZHX3, ZIC1, ZIC2, ZIC3, ZIC4, ZIC5, ZIK1, ZIM2, ZIM3, ZKSCAN1, ZKSCAN2, ZKSCAN3, ZKSCAN4, ZKSCAN5, ZKSCAN7, ZKSCAN8, ZMAT1, ZMAT2, ZMAT3, ZMAT4, ZMAT5, ZMIZ1, ZMIZ2, ZMPSTE24, ZMYM1, ZMYM2, ZMYM3, ZMYM5, ZMYM6
ZMYND11, ZMYND15, ZMYND8, ZNF10, ZNF100, ZNF101, ZNF106, ZNF107, ZNF112, ZNF114, ZNF117, ZNF12, ZNF121, ZNF124, ZNF131, ZNF132, ZNF133, ZNF134, ZNF135, ZNF136, ZNF137P, ZNF138, ZNF14, ZNF140, ZNF141, ZNF142, ZNF143, ZNF146, ZNF148, ZNF154, ZNF155, ZNF157, ZNF16, ZNF160, ZNF165, ZNF169, ZNF17, ZNF174, ZNF175, ZNF177, ZNF18, ZNF180, ZNF181, ZNF182, ZNF184, ZNF189, ZNF19, ZNF195, ZNF197, ZNF2
ZNF20, ZNF200, ZNF202, ZNF205, ZNF207, ZNF208, ZNF211, ZNF212, ZNF213, ZNF214, ZNF215, ZNF217, ZNF219, ZNF22, ZNF221, ZNF222, ZNF223, ZNF224, ZNF225, ZNF226, ZNF227, ZNF229, ZNF23, ZNF230, ZNF232, ZNF233, ZNF234, ZNF235, ZNF236, ZNF239, ZNF24, ZNF248, ZNF25, ZNF250, ZNF251, ZNF253, ZNF254, ZNF256, ZNF257, ZNF26, ZNF260, ZNF263, ZNF264, ZNF266, ZNF267, ZNF268, ZNF273, ZNF274, ZNF275, ZNF276
ZNF277, ZNF28, ZNF280A, ZNF280B, ZNF280C, ZNF280D, ZNF281, ZNF282, ZNF283, ZNF284, ZNF285, ZNF286A, ZNF286B, ZNF287, ZNF292, ZNF296, ZNF3, ZNF30, ZNF300, ZNF302, ZNF304, ZNF311, ZNF316, ZNF317, ZNF318, ZNF319, ZNF32, ZNF320, ZNF322, ZNF324, ZNF324B, ZNF326, ZNF329, ZNF330, ZNF331, ZNF333, ZNF334, ZNF335, ZNF337, ZNF33A, ZNF33B, ZNF34, ZNF341, ZNF343, ZNF345, ZNF346, ZNF347, ZNF35, ZNF350, ZNF354A
ZNF354B, ZNF354C, ZNF355P, ZNF358, ZNF362, ZNF366, ZNF367, ZNF37A, ZNF382, ZNF383, ZNF384, ZNF385A, ZNF385B, ZNF385C, ZNF385D, ZNF391, ZNF394, ZNF395, ZNF396, ZNF397, ZNF398, ZNF404, ZNF407, ZNF408, ZNF41, ZNF410, ZNF414, ZNF415, ZNF416, ZNF417, ZNF418, ZNF419, ZNF420, ZNF423, ZNF425, ZNF426, ZNF429, ZNF43, ZNF430, ZNF431, ZNF432, ZNF433, ZNF436, ZNF438, ZNF439, ZNF44, ZNF440, ZNF441, ZNF442, ZNF443
ZNF444, ZNF445, ZNF446, ZNF449, ZNF45, ZNF451, ZNF454, ZNF460, ZNF461, ZNF462, ZNF467, ZNF468, ZNF469, ZNF470, ZNF471, ZNF473, ZNF479, ZNF48, ZNF480, ZNF483, ZNF484, ZNF485, ZNF486, ZNF487, ZNF488, ZNF490, ZNF491, ZNF492, ZNF493, ZNF496, ZNF497, ZNF500, ZNF501, ZNF502, ZNF503, ZNF506, ZNF507, ZNF510, ZNF511, ZNF512, ZNF512B, ZNF513, ZNF514, ZNF516, ZNF517, ZNF518A, ZNF518B, ZNF519, ZNF521, ZNF524
ZNF525, ZNF526, ZNF527, ZNF528, ZNF529, ZNF530, ZNF532, ZNF534, ZNF536, ZNF540, ZNF541, ZNF542P, ZNF543, ZNF544, ZNF546, ZNF547, ZNF548, ZNF549, ZNF550, ZNF551, ZNF552, ZNF554, ZNF555, ZNF556, ZNF557, ZNF558, ZNF559, ZNF560, ZNF561, ZNF562, ZNF563, ZNF564, ZNF565, ZNF566, ZNF567, ZNF568, ZNF569, ZNF57, ZNF570, ZNF571, ZNF572, ZNF573, ZNF574, ZNF575, ZNF576, ZNF577, ZNF578, ZNF579, ZNF580, ZNF581
ZNF582, ZNF583, ZNF584, ZNF585A, ZNF585B, ZNF586, ZNF587, ZNF587B, ZNF589, ZNF592, ZNF593, ZNF594, ZNF595, ZNF596, ZNF597, ZNF599, ZNF600, ZNF605, ZNF606, ZNF607, ZNF609, ZNF610, ZNF611, ZNF613, ZNF614, ZNF615, ZNF616, ZNF618, ZNF619, ZNF620, ZNF621, ZNF622, ZNF623, ZNF624, ZNF625, ZNF626, ZNF627, ZNF628, ZNF629, ZNF630, ZNF638, ZNF639, ZNF641, ZNF644, ZNF646, ZNF648, ZNF649, ZNF652, ZNF653, ZNF654
ZNF655, ZNF658, ZNF658B, ZNF66, ZNF660, ZNF662, ZNF664, ZNF665, ZNF667, ZNF668, ZNF669, ZNF670, ZNF671, ZNF672, ZNF674, ZNF675, ZNF676, ZNF677, ZNF678, ZNF679, ZNF680, ZNF681, ZNF682, ZNF683, ZNF684, ZNF687, ZNF688, ZNF689, ZNF69, ZNF691, ZNF692, ZNF695, ZNF696, ZNF697, ZNF699, ZNF7, ZNF70, ZNF700, ZNF701, ZNF702P, ZNF703, ZNF704, ZNF705A, ZNF705B, ZNF705D, ZNF705EP, ZNF705G, ZNF706, ZNF707, ZNF708
ZNF709, ZNF71, ZNF710, ZNF711, ZNF713, ZNF714, ZNF716, ZNF717, ZNF718, ZNF721, ZNF722, ZNF723, ZNF724, ZNF726, ZNF727, ZNF729, ZNF730, ZNF732, ZNF735, ZNF736, ZNF737, ZNF738, ZNF74, ZNF740, ZNF746, ZNF749, ZNF750, ZNF75A, ZNF75CP, ZNF75D, ZNF76, ZNF761, ZNF763, ZNF764, ZNF765, ZNF766, ZNF768, ZNF77, ZNF770, ZNF771, ZNF772, ZNF773, ZNF774, ZNF775, ZNF776, ZNF777, ZNF778, ZNF780A, ZNF780B, ZNF781
ZNF782, ZNF783, ZNF784, ZNF785, ZNF786, ZNF787, ZNF789, ZNF79, ZNF790, ZNF791, ZNF792, ZNF793, ZNF799, ZNF8, ZNF80, ZNF800, ZNF805, ZNF808, ZNF81, ZNF813, ZNF816, ZNF818P, ZNF821, ZNF823, ZNF826P, ZNF827, ZNF829, ZNF83, ZNF830, ZNF835, ZNF836, ZNF837, ZNF84, ZNF840P, ZNF841, ZNF844, ZNF845, ZNF846, ZNF85, ZNF850, ZNF852, ZNF860, ZNF862, ZNF865, ZNF875, ZNF876P, ZNF878, ZNF879, ZNF883, ZNF888
ZNF891, ZNF892, ZNF90, ZNF91, ZNF92, ZNF93, ZNF98, ZNF99, ZNG1A, ZNG1B, ZNG1C, ZNG1E, ZNG1F, ZNHIT1, ZNHIT3, ZPR1, ZRANB1, ZRANB2, ZRANB3, ZRSR2, ZRSR2P1, ZSCAN1, ZSCAN10, ZSCAN12, ZSCAN16, ZSCAN18, ZSCAN2, ZSCAN20, ZSCAN21, ZSCAN22, ZSCAN23, ZSCAN25, ZSCAN26, ZSCAN29, ZSCAN30, ZSCAN31, ZSCAN32, ZSCAN4, ZSCAN5A, ZSCAN5B, ZSCAN5C, ZSCAN5DP, ZSCAN9, ZSWIM7, ZUP1, ZWINT, ZXDA, ZXDB, ZXDC, ZYX
ZZZ3

Category: Nucleus (part 2 of 2)